A compound

Properties:
  Formula: C41H58O2
  Exact mass: 582.4437
  Mol weight: 582.90

Reactions:
  R.g.-Keto I <=> this compound (R07848)
  this compound + 2 Acceptor <=> Okenone + 2 Reduced acceptor (R07849, EC 1.3.99.40)
  1'-Hydroxy-1',2'-dihydro-beta,psi-caroten-4'-one + S-Adenosyl-L-methionine <=> this compound + S-Adenosyl-L-homocysteine (R12753, EC 2.1.1.210)

Pathways:
  Carotenoid biosynthesis (map00906)
  Metabolic pathways (map01100)
  Biosynthesis of secondary metabolites (map01110)

Modules:
  Okenone biosynthesis, bacteria, lycopene => okenone (M01043)

Classification:
  Lipids > PR  Prenol lipids > PR01 Isoprenoids > PR0107 C40 isoprenoids (tetraterpenes)

The compound described above: Thiothece-474
KEGG compound C16279

Cross-references:
  PubChem: 47205587
  LIPIDMAPS: LMPR01070576
  KNApSAcK: C00022996
  NIKKAJI: J19.151E
